Relations of Homo sapiens BRI3 in Comparative Toxicogenomics Database, through Pathway Commons

BRI3 is affected by 17beta-estradiol [PMID 22217510, 23019147]; 17beta-hydroxy-17-methylestra-4,9,11-trien-3-one [PMID 17010196]; Lactic Acid [PMID 30851411]; acrylamide [PMID 32763439]; aflatoxin B1 [PMID 30157460]; all-trans-retinoic acid [PMID 33167477]; benzo[a]pyrene [PMID 30157460]; benzo[e]pyrene [PMID 30157460]; bisphenol A [PMID 30903817]; copper(II) sulfate [PMID 19549813]; coumestrol [PMID 19167446]; cyclosporin A [PMID 25562108]; diazinon [PMID 22964155]; diuron [PMID 35967413]; doxorubicin [PMID 29803840]; fluoxetine [PMID 37386098]; methapyrilene [PMID 30157460]; methyl methanesulfonate [PMID 23649840]; norethisterone acetate [PMID 22217510]; paracetamol [PMID 29067470, 33387578]; silicon dioxide [PMID 25895662]; sunitinib [PMID 31533062]; temozolomide [PMID 31758290]; valproic acid [PMID 23179753, 25979313, 28001369].